# malolactic enzyme
EC 4.1.1.101
Class: Lyases > Carbon-carbon lyases > Carboxy-lyases
Systematic name: (S)-malate carboxy-lyase
Also called: mleA (gene name); mleS (gene name)

[Reaction]
- (S)-malate = (S)-lactate + CO2

[Reactions in KEGG]
- (S)-Malate <=> (S)-Lactate + CO2 (R11074)

[Substrates]
- (S)-malate

[Products]
- (S)-lactate; CO2

[Pathways]
- Pyruvate metabolism (map00620)
- Metabolic pathways (map01100)
- Microbial metabolism in diverse environments (map01120)

[Comment]
- The enzyme is involved in the malolactic fermentation of wine, which results in a natural decrease in acidity and favorable changes in wine flavors. It has been purified from several lactic acid bacteria, including Leuconostoc mesenteroides [1], Lactobacillus plantarum [2], and Oenococcus oeni [3,4]. The enzyme contains a tightly bound NAD+ cofactor and requires Mn2+.

[Orthologs]
- malolactic enzyme (mleA, mleS, K22212)

[History]
- EC 4.1.1.101 created 2015

[References]
- Lonvaud-Funel A and de Saad AM. Purification and Properties of a Malolactic Enzyme from a Strain of Leuconostoc mesenteroides Isolated from Grapes. Appl Environ Microbiol 43:357-61 (1982) PMID:16345941
- Caspritz G and Radler F. Malolactic enzyme of Lactobacillus plantarum. Purification, properties, and distribution among bacteria. J Biol Chem 258:4907-10 (1983) PMID:6833282
- Naouri P et al. Purification and properties of a malolactic enzyme from Leuconostoc oenos ATCC 23278. J Basic Microbiol 30:577-85 (1990) PMID:2097345
- Schumann C et al. Malolactic enzyme from Oenococcus oeni: heterologous expression in Escherichia coli and biochemical characterization. Bioengineered 4:147-52 (2013) PMID:23196745
